Organism: Schizophyllum commune H4-8
Core enzymes: none

Genes, in cluster order
- tutaA (SCHCODRAFT_02322551; XP_003030903.1; 408 aa, -): globin-like oxygenase TutaA

References: PMID 36307200, doi:10.1016/S1875-5364(22)60192-4

The cluster makes 2-butenedioic acid (FunBGCs FBGC00652).